Pathway figure: Cold atmospheric plasma induces GSDME-dependent pyroptotic signaling pathway via ROS generation in tumor cells
Paper: Cold atmospheric plasma induces GSDME-dependent pyroptotic signaling pathway via ROS generation in tumor cells. Xiaorui Yang, et al. Cell Death Dis. 2020 Apr;11(4):295. PMC7186223, Fig. 6
Possible Homo sapiens genes, matched automatically to the figure's text: NLRP1, MAPK8, MAPK9, MAPK10, BAX, LDHB, LDHC, LDHA

Caption: In GSDME high-expressed cancer cells, CAP-induced ROS triggers JNK activation, translocation of Bax to mitochondria, release of mitochondria cytochrome c, and then activates caspase-9, which in turn activates caspase-3. This activated caspase-3 further cleaves GSDME, and eventually causes a typical pyroptosis morphology (cell swelling and membrane rupture) and LDH release. This process can be repressed by NAC.
